Reactions of EC class 3.5.99 outside named pathways (BKMS-react)

- 2-nitroimidazole nitrohydrolase (EC 3.5.99.9): 2-nitroimidazole + H2O = imidazol-2-one + nitrite
   note: natural substrates
   ids: MetaCyc RXN-13558; BRENDA BR50135
- 1-aminocyclopropane-1-carboxylate deaminase (EC 3.5.99.7): 1-aminocyclopropane-1-carboxylate = 2-aminobut-2-enoate
   note: natural substrates
   ids: MetaCyc RXN-15149; BRENDA BR51053
- 2-iminobutanoate/2-iminopropanoate deaminase (EC 3.5.99.10): 2-aminocrotonate + H2O = 2-oxobutanoate + NH3
   note: spontaneous   two-step reaction (see R11101+R11098); natural substrates
   ids: KEGG R08637; BRENDA BS454175
-  (EC 3.5.99): 4-hydroxybenzoate 1-phenylethylidene + H2O = 4-hydroxybenzoate + acetophenone hydrazone + H+
   note: natural substrates
   ids: MetaCyc RXN-16459
-  (EC 3.5.99.M2): butachlor + H2O = 2-chloro-N-(2,6-diethylphenyl)acetamide + butoxymethanol
   note: natural substrates
   ids: MetaCyc RXN-17541
- glucosamine-6-phosphate deaminase (EC 3.5.99.6): alpha-D-glucosamine 6-phosphate + H2O = D-fructose 6-phosphate + NH3
   note: natural substrates
   ids: BRENDA BR48305